N-docosanoyl-ethanolamine + H2O = docosanoate + ethanolamine
Rhea reaction RHEA:63128

Left side:
- N-docosanoyl-ethanolamine [N-(docosanoyl)ethanolamine]: CHEBI:146186; formula C24H49NO2, charge 0; SMILES CCCCCCCCCCCCCCCCCCCCCC(=O)NCCO
- H2O [water]: CHEBI:15377; formula H2O, charge 0; SMILES O
Right side:
- docosanoate [behenate]: CHEBI:23858; formula C22H43O2, charge -1; SMILES CCCCCCCCCCCCCCCCCCCCCC(=O)[O-]
- ethanolamine [ethanolaminium(1+)]: CHEBI:57603; formula C2H8NO, charge 1; SMILES [NH3+]CCO
Reaction SMILES (left to right): CCCCCCCCCCCCCCCCCCCCCC(=O)NCCO.[H]O[H]>>CCCCCCCCCCCCCCCCCCCCCC(=O)[O-].[NH3+]CCO
Status: approved, chemically balanced.
Gene Ontology function: GO:0047412 N-(long-chain-acyl)ethanolamine deacylase activity
Specific form of: an N-(long-chain fatty acyl)ethanolamine + H2O = a long-chain fatty acid + ethanolamine (RHEA:17505)

Enzymes curated in Swiss-Prot (5 proteins, 5 organisms):
- Mus musculus (Mouse): Faah, Fatty-acid amide hydrolase 1 (O08914; physiological direction left-to-right; experimental; PMID:15533037)
- Caenorhabditis elegans: faah-1, Fatty acid amide hydrolase 1 (Q17449; physiological direction left-to-right; by similarity)
- Homo sapiens (Human): FAAH, Fatty-acid amide hydrolase 1 (O00519; physiological direction left-to-right; by similarity)
- Rattus norvegicus (Rat): Faah, Fatty-acid amide hydrolase 1 (P97612; physiological direction left-to-right; by similarity)
- Sus scrofa (Pig): FAAH, Fatty-acid amide hydrolase 1 (Q9TUI8; physiological direction left-to-right; by similarity)

Literature: PMID:15533037
